Reaction: Alcohol + alpha-Amino acid = an alpha-amino acid ester + H2O
Not balanced or not checked.
Compounds:
- Alcohol (MNXM730847; seedM:cpd00057), HO*, charge 0, SMILES [*]O[H]
- alpha-Amino acid (MNXM735847; seedM:cpd03077), C2H4NO2*, charge 0, SMILES [*]C([NH3+])C(=O)[O-]
- an alpha-amino acid ester (MNXM739549; chebi:83410), C2H4NO2*2, charge 1, SMILES [*]OC(=O)C([*])[NH3+]
- H2O (WATER; mnx:WATER), H2O, charge 0, SMILES [H]O[H]

The same reaction in each source database:
- ModelSEED: H2O + alpha-Amino acid ester = Alcohol + H+ + alpha-Amino acid

Names: alpha-Amino-acid-ester aminoacylhydrolase; R04191; alpha-amino-acid esterase
EC numbers: 3.1.1.43 (alpha-amino-acid esterase)
Source identifiers: ModelSEED rxn06615
MetaNetX MNXR148596
